Reaction: poly(1,4-alpha-D-galacturonate) galacturonohydrolase
KEGG reaction R01982

Equation:
Pectate + H2O <=> D-Galacturonate + Pectate

Compounds:
* H2O (C00001, H2O)
* D-Galacturonate (C00333, C6H10O7)
* Pectate (C00470, C12H18O13(C6H8O6)n-2)

Substrate-product pairs:
* D-Galacturonate / Pectate (RC00049)

Pathways:
* Pentose and glucuronate interconversions (map00040)
* Metabolic pathways (map01100)

Enzymes:
* endo-polygalacturonase (EC 3.2.1.15)
* galacturonan 1,4-alpha-galacturonidase (EC 3.2.1.67)

Orthologs:
* polygalacturonase (K01184): budding yeast PGU1; Arabidopsis AT1G05650, AT1G05660, AT1G65570, PGAZAT, AT2G43860, AT2G43870, AT2G43880, AT2G43890, QRT2, AT3G15720, ADPG1, AT3G59850, AT4G32370, AT4G32375, AT4G32380, AT4G35670, AT5G14650, AT5G17200, AT5G27530, AT5G39910, AT5G44830, AT5G44840
* galacturan 1,4-alpha-galacturonidase (K01213): Arabidopsis PGA4, AT3G07820, AT3G07830, AT3G07850, AT3G14040, AT4G18180, AT5G48140

Comment:
* Same as: R06201
